Organism: Homo sapiens
Source: CORUM
Cell line: H1299 HA-BCL-2b5 cells
Purification: coimmunoprecipitation
Reference: PMID 20010695

Subunits (2):
- BCL2 (BCL2 apoptosis regulator): Apoptosis regulator Bcl-2
- CISD2 (CDGSH iron sulfur domain 2): CDGSH iron-sulfur domain-containing protein 2

Complex: BCL2-CISD2 complex
Synonyms: BCL2-NAF1 complex
Functions: endoplasmic reticulum; autophagy
